Reaction: Blood group substance B + H2O = Oligosaccharides
Not balanced or not checked.
Compounds:
- Blood group substance B (MNXM496719; keggG:G00271)
- H2O (WATER; mnx:WATER), H2O, charge 0, SMILES [H]O[H]
- Oligosaccharides (MNXM727758; seedM:cpd27724)

The same reaction in each source database:
- ModelSEED: H2O + Blood-Group-Substance-B = Oligosaccharides

Names: endo-beta-galactosidase; RXN-12899.c; blood-group-substance 1,4-beta-D-galactanohydrolase; blood-group-substance 4-beta-D-galactanohydrolase; blood-group-substance endo-1,4-beta-galactosidase
EC numbers: 3.2.1.102 (blood-group-substance endo-1,4-beta-galactosidase)
Source identifiers: ModelSEED rxn23234
MetaNetX MNXR176522
